JAZF1 (Homo sapiens): relations recorded in Comparative Toxicogenomics Database
Pathway Commons computed the links between genes from records about chemicals. Many just mean that two genes share a chemical or a treatment in the cited papers.

JAZF1 has its expression controlled by INS [PMID 28628672]; NOG [PMID 27188386]; PIK3CA [PMID 20453058].
JAZF1 is affected by (+)-catechin [PMID 24763279]; 3-isobutyl-1-methyl-7H-xanthine [PMID 28628672]; 4,4'-sulfonyldiphenol [PMID 28628672, 31601247]; FREE Fe [PMID 20368581]; Iron [PMID 20368581]; S-(1,2-dichlorovinyl)-L-cysteine [PMID 35811015]; aflatoxin B1 [PMID 20106945, 22100608]; aristolochic acid A [PMID 33212167]; belinostat [PMID 27188386]; bisphenol A [PMID 28628672, 31601247]; bisphenol F [PMID 28628672]; cadmium atom [PMID 35301059]; cisplatin [PMID 27392435]; cyclosporin A [PMID 27989131]; dexamethasone [PMID 28628672]; dorsomorphin [PMID 27188386]; doxorubicin [PMID 29803840]; entinostat [PMID 26272509, 27188386]; formaldehyde [PMID 23416264]; fulvestrant [PMID 31601247]; indometacin [PMID 28628672]; lead(0) [PMID 28903495]; lipopolysaccharide [PMID 35811015]; mercury dibromide [PMID 26272509, 27188386]; methylmercury chloride [PMID 28001369].
JAZF1 is affected by p-chloromercuribenzoic acid [PMID 26272509, 27188386]; panobinostat [PMID 26272509, 27188386]; potassium chromate [PMID 22714537]; succimer [PMID 26378955]; trichostatin A [PMID 24935251]; troglitazone [PMID 19140230]; valproic acid [PMID 19101580, 23179753, 24383497, 24935251, 25979313, 26272509 and 3 more]; vorinostat [PMID 27188386].